MNXR135106: Long-chain-fatty-acid:[acyl-carrier-protein] ligase (AMP-forming)

Reaction: diphosphate + AMP + Acyl-[acyl-carrier protein] = ATP + Higher fatty acid + ACP
Not balanced or not checked.
EC numbers: 6.2.1.20 (long-chain-fatty-acid--[acyl-carrier-protein] ligase)

The same reaction in each source database:
- ModelSEED rxn05996 (Long-chain-fatty-acid:[acyl-carrier-protein] ligase (AMP-forming); R01406): ATP + Higher fatty acid + ACP = PPi + AMP + H+ + Acyl-[acyl-carrier protein]
